N, N-dihydroxy-tetrahomomethionine (cpd24148) in ModelSEED biochemistry

formula C9H18NO4S, charge -1, mass 237.0; SMILES CSCCCCCC[C@@H](C(=O)[O-])N(O)O; InChIKey BMIHHOYYQXWVEG-QMMMGPOBSA-M

Synonyms: (2S)-2-(dihydroxyamino)-8-(methylsulfanyl)octanoate; N,N-dihydroxy-L-tetrahomomethionine

MetaCyc CPD-14052; ChEBI 134669

Formed in:
- NADPH + O2 + H+ + N-hydroxy-tetrahomomethionine => H2O + NADP + N, N-dihydroxy-tetrahomomethionine (rxn23325, EC 1.14.13.-)
- O2 + Reduced flavin + N-hydroxy-tetrahomomethionine <=> H2O + H+ + Flavin + N, N-dihydroxy-tetrahomomethionine (rxn40565)
- O2 + N-hydroxy-tetrahomomethionine + reduced [NADPH--hemoprotein reductase] <=> H2O + H+ + N, N-dihydroxy-tetrahomomethionine + oxidized [NADPH--hemoprotein reductase] (rxn49703)
Consumed in:
- H+ + N, N-dihydroxy-tetrahomomethionine => H2O + CO2 + 7-Methylthioheptanaldoxime (rxn23326, EC 1.14.13.-)